C1D homodimer protein (Nuclear nucleic acid-binding protein C1D, C1D, UniProt Q13901)

Organism: Homo sapiens

Function:
Plays a role in the recruitment of the RNA exosome complex to pre-rRNA to mediate the 3'-5' end processing of the 5.8S rRNA; this function may include MPHOSPH6. Can activate PRKDC not only in the presence of linear DNA but also in the presence of supercoiled DNA. Can induce apoptosis in a p53/TP53 dependent manner. May regulate the TRAX/TSN complex formation. Potentiates transcriptional repression by NR1D1 and THRB (By similarity).